1-octadecanoyl-2-(5Z,8Z,11Z,14Z-eicosatetraenoyl)-sn-glycerol (cpd40627) in ModelSEED biochemistry

formula C41H72O5, charge 0; SMILES CCCCC/C=C\C/C=C\C/C=C\C/C=C\CCCC(=O)O[C@@H](CO)COC(=O)CCCCCCCCCCCCCCCCC; InChIKey NSXLMTYRMFVYNT-IUJDHQGTSA-N

Synonyms: (2S)-1-hydroxy-3-(octadecanoyloxy)propan-2-yl (5Z,8Z,11Z,14Z)-icosa-5,8,11,14-tetraenoate; (2S)-1-hydroxy-3-(stearoyloxy)propan-2-yl (5Z,8Z,11Z,14Z)-icosa-5,8,11,14-tetraenoate; 1-Stearoyl-2-arachidonoylglycerol; 1-stearoyl-2-arachidonoyl-sn-glycerol; 1-stearoyl-2-arachidonoyl-glycerol; DAG(18:0/20:4); DAG(18:0/20:4omega6); DAG(38:4)

MetaCyc CPD-22228; ChEBI 75728

Formed in:
- H2O + 1-octadecanoyl-2-(5Z,8Z,11Z,14Z-eicosatetraenoyl)-sn-glycero-3-phosphate => Phosphate + 1-octadecanoyl-2-(5Z,8Z,11Z,14Z-eicosatetraenoyl)-sn-glycerol (rxn51698)
- H2O + 1-octadecanoyl-2-(5Z,8Z,11Z,14Z)-eicosatetraenoyl-sn-glycero-3-phospho-1D-myo-inositol 4,5-bisphosphate => H+ + Ins(1,4,5)P3 + 1-octadecanoyl-2-(5Z,8Z,11Z,14Z-eicosatetraenoyl)-sn-glycerol (rxn57207)
Consumed in:
- Oleoyl-CoA + 1-octadecanoyl-2-(5Z,8Z,11Z,14Z-eicosatetraenoyl)-sn-glycerol <=> CoA + 1-octadecanoyl-2-(5Z,8Z,11Z,14Z)-eicosatetraenoyl-3-(9Z)-octadecenoyl-sn-glycerol (rxn50791)
- H2O + 1-octadecanoyl-2-(5Z,8Z,11Z,14Z-eicosatetraenoyl)-sn-glycerol => H+ + ocdca + 2-Arachidonoylglycerol (rxn50823)
- ATP + 1-octadecanoyl-2-(5Z,8Z,11Z,14Z-eicosatetraenoyl)-sn-glycerol <=> ADP + H+ + 1-octadecanoyl-2-(5Z,8Z,11Z,14Z-eicosatetraenoyl)-sn-glycero-3-phosphate (rxn51147)
- CDPcholine + 1-octadecanoyl-2-(5Z,8Z,11Z,14Z-eicosatetraenoyl)-sn-glycerol <=> CMP + H+ + 1-octadecanoyl-2-(5Z,8Z,11Z,14Z-eicosatetraenoyl)-sn-glycero-3-phosphocholine (rxn53688)